Pathway figure: Analysis of Stress-Responsive Gene Expression in Cultivated and Weedy Rice Differing in Cold Stress Tolerance
Paper: Analysis of Stress-Responsive Gene Expression in Cultivated and Weedy Rice Differing in Cold Stress Tolerance. Caroline Borges Bevilacqua, et al. PLoS One. 2015;10(7):e0132100. PMC4521806, F6

Caption: The data represent the core figure drawn according to Systems Biology Graphical Notation (SBGN) Activity Flow Specifications (Level 1 Version 1) using Beacon Software76. The relationships, or arcs, express the nature of influence (positive, negative or unknown) between the glyphs and summarize this paper’s findings along with support from literature described in the text.
